Automatic matches of the figure's words to Homo sapiens gene names (unchecked): TSLP, IL25, IL33, MBP, TNF, ELL

Caption: Molecular mechanisms in allergic inflammation. Epithelial leakiness and activation and their proinflammatory cytokine and chemokine (TNF‐α, IL‐13, TSLP, IL‐25, IL‐33) production induce inflammation and contribute to the Th2 response. Highly activated epithelial cells undergo apoptosis and shedding takes place. Chemokines are essential players for the recruitment of inflammatory cells followed by survival and reactivation of migrating inflammatory cells and their interaction with resident tissue cells and other inflammatory cells. Innate lymphoid cells (ILC2) play a role in T‐ and B‐cell activation and recruitment and are early providers of type 2 cytokines and T‐cell recruitment‐related chemokines. The Th2 type of an immune microenvironment is characterized by IL‐4, IL‐5, IL‐9, IL‐13, IL‐25, IL‐33 production by Th2 cells, ILCs, mast cells, and tissue cells. Eosinophilia is induced by IL‐5, IL‐25, and IL‐33. Local and systemic IgE production takes place in allergic patients with the involvement of IL‐4 and IL‐13. Other effector T‐cell subsets, such as Th9, Th17, and Th22 cells, also play partial roles in inflammation, mucus production, and tissue healing. Smooth muscle, myofibroblast activation, and bronchial hyperreactivity are related to IL‐4, IL‐9, IL‐13, IL‐25, and IL‐33. Several chemokines, and arachidonic acid pathway molecules and other small molecules play roles in the inflammatory cell recruitment and further augmentation of the inflammatory cascades. Treg and Breg cells play a role on control of inflammation and extensive cellular activation by using IL‐10 and TGF‐β as well as many other suppressive mechanisms
Paper: Future research trends in understanding the mechanisms underlying allergic diseases for improved patient care. Heimo Breiteneder, et al. Allergy. 2019 Dec;74(12):2293-2311. PMC6973012, F1
Pathway figure: Molecular mechanisms in allergic inflammation
